MNXR160025: OA54 polymerase

Reaction: Periplasmic O antigen group O:54 polysaccharide with 10 repeat units [side 1] = Cytoplasmic O antigen group O:54 polymer on undecaprenyl diphosphate carrier [side 2]
Not balanced or not checked. Transport between compartments.
Compounds:
- Periplasmic O antigen group O:54 polysaccharide with 10 repeat units (MNXM1092371; biggM:OA54)
- Cytoplasmic O antigen group O:54 polymer on undecaprenyl diphosphate carrier (MNXM1094389; biggM:udcdpglcnac_b1_6_mannac_b1_3_mannac_b1_4_10)

The same reaction in each source database:
- BiGG OA54F (OA54 polymerase): Periplasmic O antigen group O:54 polysaccharide with 10 repeat units [periplasm] = Cytoplasmic O antigen group O:54 polymer on undecaprenyl diphosphate carrier [cytosol]
